# UBN2
Organism: Homo sapiens
Identifier: Q6ZU65
Protein name: Ubinuclein-2

Regulation collected from pathway and interaction resources:
- ATM (Serine-protein kinase ATM) acts on UBN2 [SPIKE; PMID 17525332]

Intercellular roles and location: ecm, intracellular